Organism: Homo sapiens

Regulation collected from pathway and interaction resources:
- Binding partners, no direction known: SLC30A2 [HuRI, IntAct; PMID 25416956, 32296183]

Target: ADAM33
Identifier: Q08AM2